Glucose–insulin signaling pathway
Exploring the role of genetic variations in NAFLD: implications for disease pathogenesis and precision medicine approaches. Seyedeh Kosar Mahmoudi, et al. Eur J Med Res. 2024;29(NA). PMC10953212, F2

Schematic representation of the glucose–insulin signaling pathway. Binding of insulin to its receptor (IR) stimulates activation of downstream PI3K/Akt cascade. Activation of Akt by insulin results in glycogen synthesis and gluconeogenesis through GSK3 and FoxO1, respectively. ENPP1 interacts with Insulin receptor and inhibits its kinase activity. The GCK phosphorylates glucose in the hepatocyte to G6P and allows glucose to enter the cell. During glycolysis which is regulated by GCKR through inhibiting GCK, pyruvate is generated and transported to the mitochondria where it is decarboxylated to acetyl-CoA leading to de novo lipogenesis. The activity of SREBP1c is upregulated by insulin signaling, whereas ChREBP has been identified as a glucose-activated transcription factor, both of which contribute to de novo lipogenesis and fatty acid synthesis. During DNL, the ACC enzyme converts acetyl-CoA to malonyl-CoA, and then the FASN enzyme produces SFAs. Additionally, SCD1 transforms SFAs into MUFA, which is used as a substrate for the production of fatty acids. FOXO1 Forkhead box protein O1, PI3K phosphatidyl inositol 3-kinase, AKT AKT serine/threonine kinase 1, GS glycogen synthase, G6P glucose-6-phosphate, GCK glucokinase, GCKR glucokinase regulator, ChREBP carbohydrate-response element-binding protein, SREBP1 sterol regulatory element-binding protein 1, FASN fatty acid synthase, SCD1 stearoyl-coa desaturase 1, MUFA monounsaturated fatty acids, SFA saturated fatty acid, ACC acetyl-CoA carboxylase

Automatic matches of the figure's words to Homo sapiens gene names (unchecked): GCK, IRS1, IRS2, ENPP1, GCKR, FOXO1, FASN
